hsa-miR-1267
Homo sapiens, miRTarBase

Content: experimentally tested microRNA to target interactions; genes are those of the organism named

Weak evidence from HITS-CLIP, PMID 19536157 (7):
- CYYR1 (cysteine and tyrosine rich 1)
- NR2F6 (nuclear receptor subfamily 2 group F member 6)
- BTD (biotinidase)
- ZFP30 (ZFP30 zinc finger protein)
- SERP1 (stress associated endoplasmic reticulum protein 1)
- BACE1 (beta-secretase 1)
- GJB7 (gap junction protein beta 7)

Weak evidence from HITS-CLIP, PMID 21572407 (8):
MED29, ANKRD36, SLC25A12, FANCC, ST3GAL1, COL13A1, GPR155, THAP6

Weak evidence from HITS-CLIP, PMID 23313552 (6):
C5orf15 KIAA1143 HNRNPA1 HNRNPA1L2 KCNA7 CPEB4

Weak evidence from HITS-CLIP, PMID 23824327 (71):
- GP2 (glycoprotein 2)
- MVK (mevalonate kinase)
- SBNO1 (strawberry notch homolog 1)
- C1orf50 (chromosome 1 open reading frame 50)
- PRR23A (proline rich 23A)
- TAS2R5 (taste 2 receptor member 5)
- DFFA (DNA fragmentation factor subunit alpha)
- GATAD1 (GATA zinc finger domain containing 1)
- LILRA2 (leukocyte immunoglobulin like receptor A2)
- ELP2 (elongator acetyltransferase complex subunit 2)
- ZNF829 (zinc finger protein 829)
- TEP1 (telomerase associated protein 1)
- MYH11 (myosin heavy chain 11)
- ORAI2 (ORAI calcium release-activated calcium modulator 2)
- PLAAT3 (phospholipase A and acyltransferase 3)
- CCS (copper chaperone for superoxide dismutase)
- DZIP1L (DAZ interacting zinc finger protein 1 like)
- CEP128 (centrosomal protein 128)
- UNC13A (unc-13 homolog A)
- MAPK14 (mitogen-activated protein kinase 14)
- RGS9BP (regulator of G protein signaling 9 binding protein)
- ERVMER34-1 (endogenous retrovirus group MER34 member 1, envelope)
- TCEANC2 (transcription elongation factor A N-terminal and central domain containing 2)
- TSHZ2 (teashirt zinc finger homeobox 2)
- IKZF3 (IKAROS family zinc finger 3)
- CD226 (CD226 molecule)
- ESYT2 (extended synaptotagmin 2)
- UBE2V2 (ubiquitin conjugating enzyme E2 V2)
- PTCD3 (pentatricopeptide repeat domain 3)
- MRI1 (methylthioribose-1-phosphate isomerase 1)
- GBP6 (guanylate binding protein family member 6)
- DGKE (diacylglycerol kinase epsilon)
- IYD (iodotyrosine deiodinase)
- CDK4 (cyclin dependent kinase 4)
- OLA1 (Obg like ATPase 1)
- MCM8 (minichromosome maintenance 8 homologous recombination repair factor)
- RBM23 (RNA binding motif protein 23)
- SLC1A5 (solute carrier family 1 member 5)
- IBA57 (iron-sulfur cluster assembly factor IBA57)
- WSCD2 (WSC domain sialate O sulfotransferase 2)
- MTO1 (mitochondrial tRNA translation optimization 1)
- RPS6KA5 (ribosomal protein S6 kinase A5)
- LRCH3 (leucine rich repeats and calponin homology domain containing 3)
- CNKSR3 (CNKSR family member 3)
- HS3ST1 (heparan sulfate-glucosamine 3-sulfotransferase 1)
- BAMBI (BMP and activin membrane bound inhibitor)
- IL2RA (interleukin 2 receptor subunit alpha)
- DPY19L4 (dpy-19 like 4)
- NFX1 (nuclear transcription factor, X-box binding 1)
- HSD17B12 (hydroxysteroid 17-beta dehydrogenase 12)
- PEX26 (peroxisomal biogenesis factor 26)
- RNF170 (ring finger protein 170)
- DUSP18 (dual specificity phosphatase 18)
- MRNIP (MRN complex interacting protein)
- ANO8 (anoctamin 8)
- PLXDC2 (plexin domain containing 2)
- CENPM (centromere protein M)
- PIWIL1 (piwi like RNA-mediated gene silencing 1)
- METTL27 (methyltransferase like 27)
- LRRC2 (leucine rich repeat containing 2)
- KDELR1 (KDEL endoplasmic reticulum protein retention receptor 1)
- MKLN1 (muskelin 1)
- ARHGEF5 (Rho guanine nucleotide exchange factor 5)
- UBE2G2 (ubiquitin conjugating enzyme E2 G2)
- CRK (CRK proto-oncogene, adaptor protein)
- SNAP29 (synaptosome associated protein 29)
- SLC16A1 (solute carrier family 16 member 1)
- RBBP4 (RB binding protein 4, chromatin remodeling factor)
- MTAP (methylthioadenosine phosphorylase)
- RMP24 (ribonuclease MRP subunit p24)
- DCTN6 (dynactin subunit 6)

Weak evidence from HITS-CLIP, PMID 27418678 (21):
BTBD19 LSM10 TIMM50 PTPN2 PSMB9 AKAP5 PRKAR2A SF3A1 SCIN EXOC3-AS1 MAGT1 ATP5PB CRPPA NUP62 NFKBIB PTPN14 ZNF446 CERS4 WEE1 SMAGP PDE3A

Weak evidence from HITS-CLIP, PMID 28735896 (1):
- ERC1 (ELKS/RAB6-interacting/CAST family member 1)

Weak evidence from PAR-CLIP, HITS-CLIP, PMID 21572407 (1):
CUL2

Weak evidence from PAR-CLIP, PMID 20371350 (4):
INSIG1, PAWR, SOX4, SYNCRIP

Weak evidence from PAR-CLIP, PMID 21572407 (2):
ATP5MC3, ELMOD2

Weak evidence from PAR-CLIP, PMID 22012620 (7):
- ABCF1 (ATP binding cassette subfamily F member 1)
- HSPA4L (heat shock protein family A (Hsp70) member 4 like)
- LIMA1 (LIM domain and actin binding 1)
- PARVB (parvin beta)
- RAVER2 (ribonucleoprotein, PTB binding 2)
- SLC4A1 (solute carrier family 4 member 1 (Diego blood group))
- VKORC1L1 (vitamin K epoxide reductase complex subunit 1L1)

Weak evidence from PAR-CLIP, PMID 22100165 (3):
- PLSCR1 (phospholipid scramblase 1)
- TBX18 (T-box transcription factor 18)
- UQCC6 (ubiquinol-cytochrome c reductase complex assembly factor 6)

Weak evidence from PAR-CLIP, PMID 22291592 (1):
REPS1

Weak evidence from PAR-CLIP, PMID 23446348 (2):
- CDKN1B (cyclin dependent kinase inhibitor 1B)
- SF3B3 (splicing factor 3b subunit 3)

Weak evidence from PAR-CLIP, PMID 23592263 (3):
IGF2BP3, PIP4K2A, PPP1R15B

Weak evidence from PAR-CLIP, PMID 24398324 (1):
- PTMA (prothymosin alpha)

Weak evidence from PAR-CLIP, PMID 26701625 (2):
- KDM6B (lysine demethylase 6B)
- ATP6V0E1 (ATPase H+ transporting V0 subunit e1)

Weak evidence from PAR-CLIP, PMID 27292025 (15):
AS3MT, ALOX5AP, MOGAT3, CCDC170, ZNF154, SACK1F, SMAD2, CISD2, COQ7, PRPF38A, ZNF713, SIGLEC6, GRSF1, NUDT3, SEC14L4
